dally
KEGG ortholog K02306
Symbol: DALLY

## Pathways
Wnt signaling pathway (map04310)
Hippo signaling pathway - fly (map04391)

## Functional classification
KEGG Orthology (KO) > Brite Hierarchies > Protein families: signaling and cellular processes > Proteoglycans
KEGG Orthology (KO) > Brite Hierarchies > Protein families: signaling and cellular processes > Glycosylphosphatidylinositol (GPI)-anchored proteins
Proteoglycans > Cell surface proteoglycans > Glypican family (GPI-anchored HSPG)
Glycosylphosphatidylinositol (GPI)-anchored proteins > Others

## Genes in model organisms
Drosophila melanogaster (fruit fly): dally

## References
Nakato H et al. The division abnormally delayed (dally) gene: a putative integral membrane proteoglycan required for cell division patterning during postembryonic development of the nervous system in Drosophila. Development 121:3687-702 (1995) PMID:8582281
Nakato H et al. dally, a Drosophila member of the glypican family of integral membrane proteoglycans, affects cell cycle progression and morphogenesis via a Cyclin A-mediated process. J Cell Sci 115:123-30 (2002)
